Regulon: NtrC regulon
Species: Vibrio parahaemolyticus RIMD 2210633
Database: RegPrecise 3
Biological process: Nitrogen assimilation
Effector: Phosphorylated NtrB, signal histidine kinase
Regulator family: Fis
Regulator locus tag: VP0118
Regulog: NtrC - Vibrionales
Regulator type: Transcription factor
Regulation mode: activator (repressor)
Size: 6 genes in 4 operons
Method: comparative genomics reconstruction; positions are relative to the first gene's start codon

Regulated operons:
Operon amtB2
  Site: CGCATTATATTGGTGCA at -182 (score 5.3)
  amtB2 (VP1523): Ammonium transporter
Operon ntrB-ntrC
  Site: TGCACCATTATTGTGCA at -49 (score 5.6)
  ntrB (VP0119): Nitrogen regulation protein NR(II) (EC 2.7.3.-)
  ntrC (VP0118): Nitrogen regulation protein NR(I), Fis family
Operon glnK-amtB
  Site: CGCACCATATCGGTGCG at -137 (score 5.5)
  glnK (VP2493): Nitrogen regulatory protein P-II
  amtB (VP2492): Ammonium transporter
Operon glnA
  Site: CGCACCACTTTAGTGCA at -229 (score 5.3)
  glnA (VP0121): Glutamine synthetase type I (EC 6.3.1.2)
